Heme O biosynthesis in Shewanella woodyi (strain ATCC 51908 / MS32)

Class: Porphyrin-containing compound metabolism

Sub-pathway: heme O from protoheme
Step 1 of 1: Protoheme IX farnesyltransferase 1, gene cyoE1 (Swoo_0170), UniProt B1KM58, EC 2.5.1.141
  heme b + (2E,6E)-farnesyl diphosphate + H2O = Fe(II)-heme o + diphosphate [RHEA:28070]
  Location: Cell inner membrane; Multi-pass membrane protein
  Evidence for the pathway: by sequence model
Step 1 of 1: Protoheme IX farnesyltransferase 2, gene cyoE2 (Swoo_0429), UniProt B1KQ72, EC 2.5.1.141
  heme b + (2E,6E)-farnesyl diphosphate + H2O = Fe(II)-heme o + diphosphate [RHEA:28070]
  Location: Cell inner membrane; Multi-pass membrane protein
  Evidence for the pathway: by sequence model
